Relations of Homo sapiens SLC25A2 in Recon X, through Pathway Commons
The pairs below are inferred automatically from reactions and complexes. Any citations are for those, not for the pair itself.

SLC25A2 catalyses a step that follows the step catalysed by ACY1 [PMID 2006156, 14598172]; ARG1 [PMID 1008818, 2241902, 2515788, 7649538, 10369256, 12807890 and 3 more]; ARG2 [PMID 9144563, 11370664, 14598172, 16128822]; ASL [PMID 3463959, 11747432, 12408190, 14598172]; BTD [PMID 12459313, 14598172, 15059618]; CYB5R1 [PMID 7515853, 11125020, 14598172]; CYB5R3 [PMID 7515853, 11125020, 14598172]; FASN [PMID 1904693, 4424190, 6432599, 7690540, 7718542, 9751058 and 23 more]; GATM [PMID 3800397, 8547310, 14598172]; HACD1 [PMID 8602861, 8661012, 10395894, 10721716, 14598172, 15489334]; HACD2 [PMID 8602861, 8661012, 10395894, 10721716, 14598172, 15489334]; NOS3 [PMID 7545544, 7558036, 14598172]; OAT [PMID 9514741, 14598172]; OTC [PMID 6372096, 10369256, 11237854, 12538786, 12807890, 12948741 and 1 more]; OXSM [PMID 1904693, 4424190, 6432599, 7690540, 7718542, 9751058 and 23 more]; SLC22A5 [PMID 11133652, 12719981, 14598172]; SLC25A11 [PMID 14598172]; SLC25A15 [PMID 14598172]; SLC38A4 [PMID 1348489, 7534987, 8954799, 11342143, 11414754, 11591158 and 4 more]; SLC3A1 [PMID 10958334, 11546643, 14598172, 18195088, 19184091]; SLC3A2 [PMID 14598172, 14770310]; SLC6A14 [PMID 11133652, 12719981, 14598172, 18195088]; SLC7A1 [PMID 1348489, 7534987, 8954799, 11342143, 11414754, 11591158 and 4 more]; SLC7A2 [PMID 1348489, 7534987, 8954799, 11342143, 11414754, 11591158 and 4 more]; SLC7A3 [PMID 1348489, 7534987, 8954799, 11342143, 11414754, 11591158 and 4 more].
SLC25A2 catalyses a step that follows the step catalysed by SLC7A5 [PMID 14598172, 14770309, 14770310]; SLC7A6 [PMID 14598172, 14770309, 14770310]; SLC7A9 [PMID 10958334, 11546643, 14598172, 18195088, 19184091]; SUOX [PMID 7515853, 11125020, 14598172].
SLC25A2 catalyses a step that precedes the step catalysed by ARG1 [PMID 1008818, 14598172]; ARG2 [PMID 9144563, 14598172]; ASL [PMID 3463959, 11747432, 12408190, 14598172]; AZIN2 [PMID 14598172, 14752610]; CYB5R1 [PMID 7515853, 11125020, 14598172]; CYB5R3 [PMID 7515853, 11125020, 14598172]; FASN [PMID 1904693, 4424190, 6432599, 7690540, 7718542, 9751058 and 23 more]; GATM [PMID 8547310, 14598172]; NOS3 [PMID 7545544, 7558036, 14598172]; OAT [PMID 9514741, 14598172]; ODC1 [PMID 2317811, 14598172]; OTC [PMID 6372096, 10369256, 11237854, 12538786, 12807890, 12948741 and 1 more]; OXSM [PMID 1904693, 4424190, 6432599, 7690540, 7718542, 9751058 and 23 more]; SLC25A11 [PMID 14598172]; SLC25A15 [PMID 14598172]; SLC3A1 [PMID 14598172, 14770310]; SLC3A2 [PMID 11546643, 14598172, 14770310, 18195088]; SLC7A5 [PMID 14598172, 14770309, 14770310]; SLC7A6 [PMID 11546643, 14598172, 14770309, 14770310, 18195088]; SLC7A7 [PMID 11546643, 14598172, 14770310, 18195088]; SUOX [PMID 7515853, 11125020, 14598172].
SLC25A2 controls transport of the chemical L-argininium(1+) [PMID 14598172]; L-citrulline [PMID 14598172]; L-lysinium(1+) [PMID 14598172]; ornithine [PMID 14598172].